Pathways of alloantigen presentation
Origin and Biology of the Allogeneic Response. Fadi G. Lakkis, et al. Cold Spring Harb Perspect Med. 2013 Aug;3(8):a014993. PMC3721272, F1

Pathways of alloantigen presentation. The three pathways of alloantigen presentation (direct, indirect, and semidirect) are shown. The frequency (%) of T cells that react to a specific pathway is indicated where known. APC, antigen-presenting cell; MHC, major histocompatibility complex molecule; TCR, T-cell receptor for antigen. (From ; reprinted, with permission, from John Wiley and Sons © 2012.)

Candidate Homo sapiens genes, from OCR of the figure and alias matching: TRB, APC, TRA, TRG, TRD
